C1b-C1c:*-C6a:C1c+C5a-C1c+C5a
KEGG reaction class RC00577 (atom-type changes at the reaction centre, the different atoms and the matched atoms)

[Substrate-product pairs]
  4-Methyl-2-oxopentanoate / (2S)-2-Isopropyl-3-oxosuccinate

[Reactions]
  4-Methyl-2-oxopentanoate + CO2 <=> (2S)-2-Isopropyl-3-oxosuccinate (R01652)

[Pathways]
  Valine, leucine and isoleucine biosynthesis (rn00290)
  Metabolic pathways (rn01100)
  Biosynthesis of secondary metabolites (rn01110)
  2-Oxocarboxylic acid metabolism (rn01210)
